Biosynthetic pathway for polyamines and connections with the pathways for the biosynthesis of ethylene and jasmonate
Analysis of the Transcriptome of the Red Seaweed Grateloupia imbricata with Emphasis on Reproductive Potential. Pilar Garcia-Jimenez, et al. Mar Drugs. 2018 Dec;16(12):490. PMC6316539, F3

Biosynthetic pathway for polyamines and connections with the pathways for the biosynthesis of ethylene and jasmonate. S-adenosyl methionine synthase, SAMS; decarboxylated SAM, d-SAM; arginine decarboxylase, ADC; ornithine decarboxylase, ODC; 1-aminocyclopropane-1-carboxylic acid, ACC; spermidine/spermine synthase, Spd/Spm synthase; agmatine deimidase, ADI; N-carbamoylputrescine amidohydrolase, CPA.
